# CzrA regulon

Organism: Staphylococcus carnosus subsp. carnosus TM300
Source: RegPrecise 3
Regulator type: Transcription factor
Regulation mode: repressor
Size: 2 genes in 1 operons
Method: comparative genomics reconstruction; positions are relative to the first gene's start codon

Regulated operons:
Operon czrA-czrB
  Site: TATATATGAATAGTTGTTCATATATT at -45 (score 7.5)
  czrA (Sca_1651): zinc resistance repressor
  czrB (Sca_1652): zinc resistance efflux pump

Biological process: Zinc resistance
Effector: Zinc ion, (Zn2+)
Regulator family: ArsR
Regulator locus tag: Sca_1651
Regulog: CzrA - Staphylococcaceae
